tight junction protein 3
KEGG ortholog K06097
Symbol: TJP3, ZO3

Pathways:
- Tight junction (map04530)

Genes in model organisms:
- Homo sapiens (human): TJP3
- Mus musculus (house mouse): Tjp3
- Rattus norvegicus (rat): Tjp3
- Danio rerio (zebrafish): tjp3

References:
- Itoh M et al. Direct binding of three tight junction-associated MAGUKs, ZO-1, ZO-2, and ZO-3, with the COOH termini of claudins. J Cell Biol 147:1351-63 (1999) doi:10.1083/jcb.147.6.1351
